MirhakkakSchaeuble2021 - a Candida albicans genome-scale metabolic model reconstruction (BioModels MODEL2110210002): Reactions with no subsystem (part 9 of 17)
Organism: Candida albicans
3082 reactions and 770 genes.

- methanethiol + O-acetyl-L-homoserine -> acetate + L-methionine in the cytosol. r0812YCM606R00651, no gene assigned.
- L-cysteine + O-acetyl-L-homoserine -> acetate + L-cystathionine in the cytosol. r0311YCM606R03217, encoded by STR2 [CAALFM_C103760CA] or CAALFM_CR09010CA.
- H2O + L-cystathionine -> L-cysteine + 2-oxobutanoate + NH3 in the cytosol. r0310YCM606R01001, encoded by CYS3 [CAALFM_CR08340WA].
- oxygen + L-cysteine -> 3-sulfino-L-alanine in the cytosol. r663AORYZAER00893, encoded by CDG1 [CAALFM_CR09180WA].
- 3-sulfino-L-alanine -> CO2 + hypotaurine in the cytosol. r852iLC915R02466, encoded by GAD1 [CAALFM_C111660WA].
- H2O + NAD(+) + hypotaurine -> NADH + taurine in the cytosol. HYPOTAURINEDEHYDROGENASERXNMetaCyc, no gene assigned.
- taurine + (5-L-Glutamyl)-peptide <-> peptide + 5-Glutamyl-taurine in the cytosol. (5-Glutamyl)-peptide:amino-acid 5-glutamyltransferase, encoded by CIS2 [CAALFM_C100550WA] or ECM38 [CAALFM_C403540CA].
- 3 H2O + 2 S-Farnesyl protein <-> 3 peptide + 2 Protein C-terminal S-farnesyl-L-cysteine in the cytosol. CAAX protease, encoded by STE24 [CAALFM_C400280WA] or CAALFM_CR03220CA or MCA1 [CAALFM_C305190CA] or RIM13 [CAALFM_C505030CA].
- Amino acid + (5-L-Glutamyl)-peptide <-> peptide + 5-L-Glutamyl amino acid in the cytosol. r417iLC915R04159, encoded by CIS2 [CAALFM_C100550WA] or ECM38 [CAALFM_C403540CA].
- (5-L-Glutamyl)-peptide + selenomethylselenocysteine <-> peptide + 5-L-Glutamyl-Se-methylselenocysteine in the cytosol. (5-L-glutamyl)-peptide:Se-Methylselenocysteine 5-glutamyltransferase, encoded by CIS2 [CAALFM_C100550WA] or ECM38 [CAALFM_C403540CA].
- Amino acid + leukotriene-C4 <-> 5-L-Glutamyl amino acid + Leukotriene D4 in the cytosol. (5-Glutamyl)-peptide:amino-acid 5-glutamyltransferase, encoded by CIS2 [CAALFM_C100550WA] or ECM38 [CAALFM_C403540CA].
- L-cysteine + L-dopaquinone <-> 5-S-Cysteinyl-DOPA in the cytosol. R08848, no gene assigned.
- oxygen + 4 L-cysteine -> 2 H2O + 2 L-cystine in the cytosol. r666AORYZAE, encoded by CAALFM_C701720WA or ERV1 [CAALFM_CR03010CA].
- ATP + L-cysteine + 1-(2-amino-2-deoxy-alpha-D-glucopyranoside)-1D-myo-inositol <-> diphosphate + AMP + desacetylmycothiol in the cytosol. RXN1G121MetaCyc, no gene assigned.
- H2O + L-cysteine -> pyruvate + H2S + NH3 in the cytosol. L-Cysteine L-homocysteine-lyase (deaminating), encoded by CAALFM_C200390CA or CYS3 [CAALFM_CR08340WA].
- pyruvate + lipoamide -> CO2 + S-acetyldihydrolipoamide in the cytosol. R63ANIGER, encoded by PDA1 [CAALFM_C407110CA] and PDB1 [CAALFM_C404150CA].
- H2O + RS-CH2-CH(NH3+)COO- <-> pyruvate + Aryl thiol + NH3 in the cytosol. RS-CH2-CH(NH3+)COO- thiol-lyase (deaminating), encoded by CAALFM_C200390CA.
- 2-dehydro-3-deoxy-D-gluconate-6-phosphate <-> pyruvate + D-glyceraldehyde 3-phosphate in the cytosol. KDPGALDOLRXNMetaCyc, no gene assigned.
- D-fructose 1,6-bisphosphate + methylglyoxal <-> D-glyceraldehyde 3-phosphate + 1-deoxy-D-threo-hexo-2,5-diulose 6-phosphate in the cytosol. 2-oxopropanal:D-fructose 1,6-bisphosphate glycerone-phosphotransferase, no gene assigned.
- Glycerone phosphate + D-glyceraldehyde 3-phosphate -> beta-D-Fructose 1,6-bisphosphate in the cytosol. R14ANIGERR01070, encoded by FBA1 [CAALFM_C401750CA].
- D-glyceraldehyde 3-phosphate + sedoheptulose 7-phosphate <-> D-fructose 6-phosphate + D-erythrose 4-phosphate in the cytosol. Sedoheptulose-7-phosphate:D-glyceraldehyde-3-phosphate, encoded by TAL1 [CAALFM_CR03720WA].
- alpha-D-glucose 6-phosphate <-> D-fructose 6-phosphate in the cytosol. RXN6182MetaCyc, encoded by PGI1 [CAALFM_CR06340CA].
- NADH + D-fructose 6-phosphate -> NAD(+) + D-Sorbitol 6-phosphate in the cytosol. D-sorbitol-6-phosphate:NAD 2-oxidoreductase, no gene assigned.
- NAD(+) + (3S)-Hydroxy-cis-dodec-5-enoyl-CoA -> NADH + 3-oxolauroyl-CoA in the cytosol. ry141YCM606, no gene assigned.
- CoA + 3-oxolauroyl-CoA -> acetyl-CoA + decanoyl-CoA in the cytosol. r0107YCM606R04742, encoded by POT1-2 [CAALFM_C200780WA] or FOX3 [CAALFM_C301460CA] or POT1 [CAALFM_CR00150CA].
- acetyl-CoA + histone-L-lysine <-> CoA + Acetylhistone in the cytosol. Acetyl-CoA:histone acetyltransferase, encoded by ELP3 [CAALFM_C306060WA] or SAS3 [CAALFM_CR01540WA] or SAS2 [CAALFM_C200440WA] or HAT1 [CAALFM_C104670WA] or RTT109 [CAALFM_CR00410WA] or ESA1 [CAALFM_C300490WA].
- acetyl-CoA + 2-hydroxyglutarate -> acetate + 2-Hydroxyglutaryl-CoA in the cytosol. RXN1082MetaCyc, no gene assigned.
- 2-Hydroxyglutaryl-CoA -> H2O + (E)-Glutaconyl-CoA in the cytosol. RXN1083MetaCyc, no gene assigned.
- acetyl-CoA + (S)-5-amino-3-oxohexanoate <-> acetoacetate + L-3-aminobutanoyl-CoA in the cytosol. R125RXNMetaCyc, no gene assigned.
- ATP + CoA + acetoacetate -> diphosphate + AMP + acetoacetyl-CoA in the cytosol. R763ANIGER, no gene assigned.
- L-3-aminobutanoyl-CoA <-> Crotonoyl-CoA + NH3 in the cytosol. RXN_4_3_1_14_MetaCyc, no gene assigned.
- H2O + Crotonoyl-CoA -> (3R)-3-Hydroxybutanoyl-CoA in the cytosol. ry116YCM606, no gene assigned.
- 3 CoA + 7 3-oxolauroyl-CoA -> 4 H2O + 2 acetyl-CoA + 8 trans-dec-2-enoyl-CoA in the cytosol. ry153YCM606, no gene assigned.
- FADH2 + trans-dec-2-enoyl-CoA -> FAD + decanoyl-CoA in the cytosol. Decanoyl-CoA:(acceptor) 2,3-oxidoreductase, encoded by PXP2 [CAALFM_C301930WA] or POX1-3 [CAALFM_C301960CA] or POX1 [CAALFM_C603560WA] or CAALFM_CR08920WA.
- NADPH + trans-dec-2-enoyl-CoA -> NADP(+) + decanoyl-CoA in the cytosol. trans-Dec-2-enoyl-CoA reductase, encoded by MRF1 [CAALFM_C111700CA] or ETR1 [CAALFM_C300200CA].
- H2O + trans-dec-2-enoyl-CoA -> 3-hydroxydecanoyl-CoA in the cytosol. ry110YCM606, no gene assigned.
- NAD(+) + 7-alpha,26-dihydroxycholesterol <-> NADH + 7alpha,26-Dihydroxy-4-cholesten-3-one in the cytosol. 7alpha,27-dihydroxycholesterol:NAD+ 3-oxidoreductase, no gene assigned.
- NAD(+) + D-erythro-3-Methylmalate -> NADH + CO2 + 2-oxobutanoate in the cytosol. r77iLC915R00994, encoded by LEU2 [CAALFM_C700400WA].
- L-homoserine <-> 2-oxobutanoate + NH3 in the cytosol. HOMOSERDEAMRXNMetaCyc, encoded by CYS3 [CAALFM_CR08340WA].
- 2 2-oxobutanoate + glycolaldehyde + 2 2-Aminopropanoic acid <-> 6 H2O + 2 pyridoxine in the cytosol. rxn11664, no gene assigned.
- oxygen + pyridoxine -> H2O2 + pyridoxal in the cytosol. r0956YCM606R01711, encoded by CAALFM_C703200CA or PDX3 [CAALFM_CR04590CA].
- NADPH + pyridoxal -> NADP(+) + pyridoxine in the cytosol. Pyridoxine:NADP+ 4-oxidoreductase, encoded by CAALFM_CR09100CA.
- ATP + pyridoxine -> ADP + pyridoxine 5'-phosphate in the cytosol. r2029YCM606R01909, encoded by BUD16 [CAALFM_C106210WA] or CAALFM_C601750CA.
- oxygen + pyridoxine 5'-phosphate <-> pyridoxal 5'-phosphate + H2O2 in the cytosol. r0955YCM606R00278, encoded by CAALFM_C703200CA or PDX3 [CAALFM_CR04590CA].
- ATP + pyridoxal -> ADP + pyridoxal 5'-phosphate in the cytosol. r2025YCM606R00174, encoded by BUD16 [CAALFM_C106210WA] or CAALFM_C601750CA.
- 3 H2O + oxygen + pyridoxal + NH3 -> 3 H2O2 + pyridoxamine in the cytosol. r0953YCM606R01710, encoded by CAALFM_C703200CA or PDX3 [CAALFM_CR04590CA].
- ATP + pyridoxamine -> ADP + pyridoxamine 5'-phosphate in the cytosol. r2026YCM606R02493, encoded by BUD16 [CAALFM_C106210WA] or CAALFM_C601750CA.
- H2O + oxygen + pyridoxamine 5'-phosphate -> pyridoxal 5'-phosphate + H2O2 + NH3 in the cytosol. r0954YCM606R00277, encoded by CAALFM_C703200CA or PDX3 [CAALFM_CR04590CA].
- H2O + NAD(+) + 2-hydroxy-5-methyl-6-oxohexa-2,4-dienoate <-> NADH + 2-Hydroxy-5-methyl-cis,cis-muconate in the cytosol. 2-hydroxy-5-methyl-cis,cis-muconic semialdehyde:NAD+ 6-oxidoreductase, no gene assigned.
- NAD(+) + H2 -> NADH in the cytosol. hydrogen:NAD+ oxidoreductase, no gene assigned.
- H2O + NAD(+) + L-saccharopine -> NADH + 2-oxoglutarate + L-lysine in the cytosol. r0988YCM606R00715, encoded by LYS1 [CAALFM_C405320WA].
- ATP + L-lysine + [tRNA(Ile2)]-cytidine34 <-> diphosphate + AMP + [tRNA(Ile2)]-lysidine34 in the cytosol. L-lysine:[tRNA(Ile2)]-cytidine34 ligase (AMP-forming), no gene assigned.
- ATP + L-lysine + UDP-N-acetylmuramoyl-L-alanyl-D-glutamate <-> ADP + phosphate + UDP-N-acetylmuramoyl-L-alanyl-gamma-D-glutamyl-L-lysine in the cytosol. N6463462467RXNMetaCyc, no gene assigned.
- ATP + L-lysine + UDP-N-acetylmuramoyl-L-alanyl-D-glutamate <-> ADP + phosphate + UDP-N-acetylmuramoyl-L-alanyl-D-glutamyl-L-lysine in the cytosol. UDP-N-acetylmuramoyl-L-alanyl-D-glutamate:L-lysine ligase, no gene assigned.
- ATP + L-lysine + transfer RNA -> diphosphate + AMP + L-Lysyl-tRNA in the cytosol. r843AORYZAE, encoded by KRS1 [CAALFM_C307410CA].
- phosphatidylglycerol + L-Lysyl-tRNA <-> transfer RNA + 3-phosphatidyl-1'-(3'-O-L-lysyl)glycerol in the cytosol. L-lysyl-tRNA(Lys):phosphatidylglycerol 3-O-lysyltransferase, no gene assigned.
- ATP + transfer RNA + L-histidine -> diphosphate + AMP + L-Histidyl-tRNA(His) in the cytosol. r780AORYZAE, no gene assigned.
- 7 ATP + 6 L-glutamine + 4 transfer RNA -> 2 H2O + 8 diphosphate + AMP + 6 Glutaminyl-tRNA in the cytosol. r705AORYZAE, no gene assigned.
- 7 ATP + 4 transfer RNA + 6 L-tryptophan -> 2 H2O + 8 diphosphate + AMP + 6 L-Tryptophanyl-tRNA(Trp) in the cytosol. r686ANIDULANS, no gene assigned.
- 7 ATP + 6 L-arginine + 4 transfer RNA -> 2 H2O + 8 diphosphate + AMP + 6 L-Arginyl-tRNA(Arg) in the cytosol. r651AORYZAE, no gene assigned.
- H2O + N-substituted aminoacyl-tRNA <-> transfer RNA + N-Substituted amino acid in the cytosol. Aminoacyl-tRNA aminoacylhydrolase, no gene assigned.
- 4 phosphate + transfer RNA <-> 2 H2O + 3 NDP in the cytosol. tRNA:phosphate nucleotidyltransferase, no gene assigned.
- H2O + NTP <-> phosphate + NDP in the cytosol. NTP phosphohydrolase, encoded by CAALFM_C406230CA.
- 3 phosphate + RNA <-> H2O + 3 NDP in the cytosol. polyribonucleotide:phosphate nucleotidyltransferase, no gene assigned.
- ATP + L-aspartate + transfer RNA -> diphosphate + AMP + L-aspartyl-tRNA(Asp) in the cytosol. r585AORYZAE, no gene assigned.
- 7 ATP + 4 transfer RNA + 6 L-cysteine -> 2 H2O + 8 diphosphate + AMP + 6 L-Cysteinyl-tRNA(Cys) in the cytosol. r671AORYZAE, no gene assigned.
- 7 ATP + 4 transfer RNA + 6 L-isoleucine -> 2 H2O + 8 diphosphate + AMP + 6 L-isoleucyl-tRNA(Ile) in the cytosol. r823AORYZAE, no gene assigned.
- ATP + transfer RNA + L-asparagine -> diphosphate + AMP + L-Asparaginyl-tRNA(Asn) in the cytosol. r589AORYZAE, no gene assigned.
- ATP + L-serine + transfer RNA -> diphosphate + AMP + L-Seryl-tRNA(Ser) in the cytosol. r757AORYZAE, encoded by SES1 [CAALFM_C302780WA].
- 7 ATP + 4 transfer RNA + 6 L-valine -> 2 H2O + 8 diphosphate + AMP + 6 L-Valyl-tRNA(Val) in the cytosol. r825AORYZAE, no gene assigned.
- ATP + transfer RNA + L-phenylalanine -> diphosphate + AMP + L-Phenylalanyl-tRNA(Phe) in the cytosol. r963AORYZAE, no gene assigned.
- ATP + transfer RNA + L-threonine -> diphosphate + AMP + L-threonyl-tRNA(Thr) in the cytosol. r760AORYZAE, no gene assigned.
- L-lysine <-> L-beta-lysine in the cytosol. LYSINE23AMINOMUTASERXNMetaCyc, no gene assigned.
- L-beta-lysine <-> (3S,5S)-3,5-diaminohexanoate in the cytosol. BETALYSINE56AMINOMUTASERXNMetaCyc, no gene assigned.
- H2O + NAD(+) + (3S,5S)-3,5-diaminohexanoate <-> NADH + NH3 + (S)-5-amino-3-oxohexanoate in the cytosol. RXN_1_4_1_11_MetaCyc, no gene assigned.
- H2O + NAD(+) + propanal <-> NADH + propionate in the cytosol. R75ANIGER, no gene assigned.
- H2O + 2-Hydroxy-6-oxo-octa-2,4-dienoate <-> propionate + 2-oxopent-4-enoate in the cytosol. 2-Hydroxy-6-oxo-octa-2,4-dienoate acylhydrolase, no gene assigned.
- ATP + propionate <-> diphosphate + Propionyl-adenosine monophosphate in the cytosol. ATP:propanoate adenylyltransferase, encoded by ACS1 [CAALFM_C210350CA] or ACS2 [CAALFM_C104290CA].
- (2E)-2-hydroxypenta-2,4-dienoate <-> 2-oxopent-4-enoate in the cytosol. RXN7282MetaCyc, no gene assigned.
- 2-oxopent-4-enoate <-> 2-oxopenta-3,4-dienoate in the cytosol. RXN9169MetaCyc, no gene assigned.
- 6 2-oxopenta-3,4-dienoate <-> 3 H2O + 5 2-oxohexa-4,5-cyclopropyl-5-enoate in the cytosol. RXN9170MetaCyc, no gene assigned.
- NADH + oxygen + ethylbenzene <-> NAD(+) + cis-1,2-dihydro-3-ethylcatechol in the cytosol. rxn03740, no gene assigned.
- NAD(+) + 22-hydroxy-3-oxochol-4-en-24-oyl-CoA <-> NADH + 3,22-dioxochol-4-en-24-oyl-CoA in the cytosol. RXN12709MetaCyc, no gene assigned.
- NADH + oxygen + 4-toluenesulfonate <-> H2O + NAD(+) + 4-(Hydroxymethyl)benzenesulfonate in the cytosol. 4-toluene-sulfonate monooxygenase, encoded by COQ6 [CAALFM_C103550CA] and CAALFM_C501290CA.
- H2O + NAD(+) + 3-dimethylsulfoniopropionaldehyde <-> NADH + dimethylsulfoniopropanoate in the cytosol. RXN9758MetaCyc, encoded by CAALFM_C100410CA or ALD5 [CAALFM_C202970CA] or CAALFM_C702010CA.
- H2O + 2 NAD(+) + UDP-glucose -> 2 NADH + UDP-alpha-D-glucuronate in the cytosol. r171AORYZAER00286, no gene assigned.
- UDP-alpha-D-glucuronate + 1-p-Carbamoylmethylphenoxy-3-isopropylamino-2-propanol <-> UDP + 2-Methoxyestrone 3-glucuronide in the cytosol. UDPglucuronate beta-D-glucuronosyltransferase(acceptor-unspecific), no gene assigned.
- UTP + 1-phospho-alpha-D-glucuronate <-> diphosphate + UDP-alpha-D-glucuronate in the cytosol. UTP:1-phospho-alpha-D-glucuronate uridylyltransferase, no gene assigned.
- UDP-alpha-D-glucuronate + 4-(Methylnitrosamino)-1-(3-pyridyl)-1-butanol <-> UDP + NNAL-N-glucuronide in the cytosol. R09427, no gene assigned.
- UDP-alpha-D-glucuronate + tetraiodothyroacetate <-> UDP + tetraiodothyroacetate ether glucuronide in the cytosol. tetraiodothyroacetate phenol UDP-glucuronosyltransferase, no gene assigned.
- UDP-alpha-D-glucuronate + cotinine <-> UDP + cotinine-glucuronide in the cytosol. cotinine:UDP-glucuronate glucuronosyltransferase, no gene assigned.
- UDP-alpha-D-glucuronate + T3 <-> UDP + 3,5,3'-triiodo-L-thyronine acyl beta-D-glucuronide in the cytosol. 3,5,3'-triiodo-L-thyronine acyl UDP-glucuronosyltransferase, no gene assigned.
- UDP-alpha-D-glucuronate + 3,3',5-triiodothyroacetate <-> UDP + triiodothyroacetate ester glucuronide in the cytosol. triiodothyroacetate acyl UDP-glucuronosyltransferase, no gene assigned.
- UDP-alpha-D-glucuronate + estrone <-> UDP + Estrone 3-glucuronide in the cytosol. UDPglucuronate beta-D-glucuronosyltransferase(acceptor-unspecific), no gene assigned.
- UDP-alpha-D-glucuronate + androsterone <-> UDP + Androsterone 3-glucuronide in the cytosol. UDPglucuronate beta-D-glucuronosyltransferase(acceptor-unspecific), no gene assigned.
- UDP-alpha-D-glucuronate + tetraiodothyroacetate <-> UDP + tetraiodothyroacetate ester glucuronide in the cytosol. tetraiodothyroacetate acyl UDP-glucuronosyltransferase, no gene assigned.
- UDP-alpha-D-glucuronate + morphine <-> UDP + Morphine-3-glucuronide in the cytosol. rxn11790, no gene assigned.
- H2O + UDP-alpha-D-glucuronate <-> UDP + D-glucuronate in the cytosol. UDP-glucuronate glucuronohydrolase, no gene assigned.
- UDP-alpha-D-glucuronate + 3,3',5-triiodothyroacetate <-> UDP + triiodothyroacetate ether glucuronide in the cytosol. triiodothyroacetate phenol UDP-glucuronosyltransferase, no gene assigned.
- UDP-alpha-D-glucuronate + codeine <-> UDP + Codeine-6-glucuronide in the cytosol. rxn11789, no gene assigned.
- 2 UDP-alpha-D-glucuronate + bilirubin <-> 2 UDP + bilirubin-bisglucuronoside in the cytosol. UDPglucuronate beta-D-glucuronosyltransferase(acceptor-unspecific), no gene assigned.
- UDP-alpha-D-glucuronate + ROH <-> UDP + beta-D-glucosiduronic acids in the cytosol. UDPglucuronate beta-D-glucuronosyltransferase (acceptor-unspecific), no gene assigned.
- UDP-alpha-D-glucuronate + 2-Methoxy-17beta-estradiol <-> UDP + 2-Methoxy-estradiol-17beta 3-glucuronide in the cytosol. UDPglucuronate beta-D-glucuronosyltransferase(acceptor-unspecific), no gene assigned.
- UDP-alpha-D-glucuronate + T3 <-> UDP + 3,5,3'-triiodo-L-thyronine phenolic beta-D-glucuronide in the cytosol. 3,5,3'-triiodo-L-thyronine phenol UDP-glucuronosyltransferase, no gene assigned.
- UDP-alpha-D-glucuronate + 17beta-estradiol <-> UDP + 17beta-Estradiol 3-(beta-D-glucuronide) in the cytosol. UDPglucuronate beta-D-glucuronosyltransferase(acceptor-unspecific), no gene assigned.
- UDP-alpha-D-glucuronate + morphine <-> UDP + Morphine-6-glucuronide in the cytosol. rxn11791, no gene assigned.
- UDP-alpha-D-glucuronate + trans-3'-hydroxycotinine <-> UDP + trans-3-hydroxycotinine-glucuronide in the cytosol. RXN66162MetaCyc, no gene assigned.
- UDP-alpha-D-glucuronate + SN-38 <-> UDP + SN-38G in the cytosol. rxn11787, no gene assigned.
- UDP-alpha-D-glucuronate + (S)-nicotine <-> UDP + nicotine-glucuronide in the cytosol. RXN6683MetaCyc, no gene assigned.
- UDP-alpha-D-glucuronate + trichloroethanol <-> UDP + 2,2,2-Trichloroethyl beta-D-glucopyranosiduronic acid in the cytosol. UDP-glucuronate beta-D-glucuronosyltransferase, no gene assigned.
- UDP-alpha-D-glucuronate + 4-(Methylnitrosamino)-1-(3-pyridyl)-1-butanol <-> UDP + 4-(Methylnitrosamino)-1-(3-pyridyl)-1-butanol glucuronide in the cytosol. R09426, no gene assigned.
- UDP-alpha-D-glucuronate + 5-hydroxytryptophol <-> UDP + 5-hydroxytryptophol glucuronide in the cytosol. RXN10784MetaCyc, no gene assigned.
- UDP-alpha-D-glucuronate + 3-alpha-hydroxy-5-beta-androstane-17-one <-> UDP + Etiocholan-3alpha-ol-17-one 3-glucuronide in the cytosol. UDPglucuronate beta-D-glucuronosyltransferase(acceptor-unspecific), no gene assigned.
- UDP-alpha-D-glucuronate + oleanolate <-> UDP + oleanolate 3 beta-D-glucuronoside in the cytosol. oleanolate UDP-glucuronosyltransferase, no gene assigned.
- UDP-glucose + oleanolate 3 beta-D-glucuronoside <-> UDP + oleanolate 3-beta-D-glucuronoside-28-glucoside in the cytosol. RXN9002MetaCyc, no gene assigned.
- UDP-D-galactose + oleanolate 3-beta-D-glucuronoside-28-glucoside <-> UDP + oleanolate 3-beta-D-glucuronoside-(3,1)-galactoside-28-glucoside in the cytosol. RXN9004MetaCyc, no gene assigned.
- UDP-glucose + oleanolate 3-beta-D-glucuronoside-(3,1)-galactoside <-> UDP + oleanolate 3-beta-D-glucuronoside-(3,1)-galactoside-28-glucoside in the cytosol. RXN9005MetaCyc, no gene assigned.
- UDP-glucose + oleanolate 3-beta-D-glucuronoside-(3,1)-galactoside-28-glucoside <-> UDP + oleanolate-3-beta-D-glucuronoside-(3,1)-galactoside-(4,1)-glucoside-28-glucoside in the cytosol. RXN9007MetaCyc, no gene assigned.
- UDP-glucose + oleanolate-3-beta-D-glucuronoside-(3,1)-galactoside-(4,1)-glucoside <-> UDP + oleanolate-3-beta-D-glucuronoside-(3,1)-galactoside-(4,1)-glucoside-28-glucoside in the cytosol. RXN9006MetaCyc, no gene assigned.
- NAD(+) + UDP-alpha-D-glucuronate -> NADH + CO2 + UDP-beta-L-threo-pentapyranos-4-ulose in the cytosol. rxn07473, no gene assigned.
- B00002 + H2O + UDP-alpha-D-glucuronate -> UDP + beta-D-glucosiduronic acids in the cytosol. r172AORYZAE, no gene assigned.
- UDP-alpha-D-glucuronate + AGN 100335 <-> UDP + all-trans-Retinoyl-beta-glucuronide in the cytosol. rxn02078, no gene assigned.
- H2O + NAD(+) + 3,4-dihydroxyphenylacetaldehyde -> NADH + 3,4-dihydroxyphenylacetate in the cytosol. 3,4-Dihydroxyphenylacetaldehyde:NAD+ oxidoreductase, encoded by CAALFM_CR04870CA.
- NAD(+) + 2,3-dihydroxy-2,3-dihydrobenzoate -> NADH + 2,3-dihydroxybenzoate in the cytosol. 2,3-dihydro-2,3-dihydroxybenzoate:NAD+ oxidoreductase, no gene assigned.
- NAD(+) + D-xylose <-> NADH + D-xylonolactone in the cytosol. D-xylose:NAD+ 1-oxidoreductase, no gene assigned.
- NAD(+) + alpha-D-xylopyranose <-> NADH + D-xylonolactone in the cytosol. DXYLOSE1DEHYDROGENASERXNMetaCyc, no gene assigned.
- NAD(+) + isocitrate -> NADH + Oxalosuccinate in the cytosol. r70iLC915R01899, encoded by IDP2 [CAALFM_CR02360WA] or IDP1 [CAALFM_C205890CA].
- H2O + NAD(+) + glycolaldehyde -> NADH + glycolate in the cytosol. R88ANIGERR01333, no gene assigned.
- oxygen + glycolate -> H2O2 + glyoxylate in the cytosol. R89ANIGERR00475, no gene assigned.
- NADH + 16alpha-Hydroxyandrost-4-ene-3,17-dione <-> NAD(+) + 16alpha-Hydroxydehydroepiandrosterone in the cytosol. 16alpha-Hydroxyandrost-4-ene-3,17-dione delta5-delat4-isomerase;; 16alpha-Hydroxydehydroepiandrosterone:NAD+ 3-oxidoreductase, no gene assigned.
- NAD(+) + cis-1,2-dihydro-3-ethylcatechol <-> NADH + 3-ethylcatechol in the cytosol. cis-1,2-Dihydro-3-ethylcatechol:NAD+ oxidoreductase, no gene assigned.
- oxygen + 3-ethylcatechol <-> 2-Hydroxy-6-oxo-octa-2,4-dienoate in the cytosol. rxn03716, no gene assigned.
- NAD(+) + 1-indanol -> NADH + 1H-Inden-1-one, 2,3-dihydro- in the cytosol. Indan-1-ol:NAD+ 1-oxidoreductase, no gene assigned.
- 3 H2O + 3 ATP + 6 NAD(+) + 4 CoA + 5 FAD + stearate -> NADH + 4 diphosphate + AMP + 4 acetyl-CoA + 10 FADH2 in the cytosol. r934ANIDULANS, encoded by IFE1 [CAALFM_C104750WA] or IFE2 [CAALFM_CR05340CA] or FOX2 [CAALFM_C300810CA] or CAALFM_C401510WA or PXP2 [CAALFM_C301930WA] or POX1-3 [CAALFM_C301960CA] or POX1 [CAALFM_C603560WA] or POT1-2 [CAALFM_C200780WA] or FOX3 [CAALFM_C301460CA] or POT1 [CAALFM_CR00150CA].
- NAD(+) + Tetradecanoyl-[acp] -> NADH + trans-Tetradec-2-enoyl-[acp] in the cytosol. Tetradecanoyl-[acyl-carrier protein]:malonyl-CoA, encoded by FAS1 [CAALFM_C500190CA] or CAALFM_CR04240CA.
- NAD(+) + alpha-L-galactose <-> NADH + L-galactono-1,4-lactone in the cytosol. L-galactose:NAD+ 1-oxidoreductase, no gene assigned.
- H2O + L-galactono-1,4-lactone <-> L-galactonate in the cytosol. galactonolactonase, encoded by CAALFM_C302880WA or DTD2 [CAALFM_C303010CA] or CAALFM_C201920CA or RBR2 [CAALFM_CR04420CA].
- L-galactonate -> H2O + 2-keto-3-deoxy-L-galactonate in the cytosol. r390AORYZAE, no gene assigned.
- H2O + 2 NAD(+) + L-histidinol -> 2 NADH + L-histidine in the cytosol. r0536YCM606R01158, encoded by HIS4 [CAALFM_C400140CA].
- L-histidine -> urocanate + NH3 in the cytosol. HISTIDINEAMMONIALYASERXNMetaCyc, no gene assigned.
- H2O + urocanate -> 4-Imidazolone-5-propanoate in the cytosol. UROCANATEHYDRATASEMetaCyc, no gene assigned.
- H2O + 4-Imidazolone-5-propanoate -> N-Formimino-L-glutamate in the cytosol. r777AORYZAER02288, no gene assigned.
- H2O + N-Formimino-L-glutamate -> L-glutamate + formamide in the cytosol. r779AORYZAER02285, no gene assigned.
- H2O + formamide -> formate + NH3 in the cytosol. r947AORYZAER00524, encoded by CAALFM_C302060WA.
- NAD(+) + (+)-neodihydrocarveol <-> NADH + (+)-dihydrocarvone in the cytosol. menth-8-en-2-ol:NAD+ oxidoreductase, no gene assigned.
- (+)-dihydrocarvone <-> (+)-isodihydrocarvone in the cytosol. rxn04246, no gene assigned.
- NAD(+) + CoA + 3-Oxopropanoate -> NADH + CO2 + acetyl-CoA in the cytosol. r148iLC915R00705, encoded by ALD6 [CAALFM_C405130CA].
- NAD(+) + chloral hydrate <-> NADH + trichloroacetate in the cytosol. Chloral:NAD(P)+ oxidoreductase, encoded by CAALFM_CR04870CA.
- NAD(+) + D-mannitol <-> NADH + alpha-D-mannose in the cytosol. mannitol dehydrogenase, no gene assigned.
- alpha-D-mannose <-> D-Mannose in the cytosol. RXN14500MetaCyc, no gene assigned.
- H2O + 1,4-beta-D-mannan <-> 2 B00001 + D-Mannose in the cytosol. r308AORYZAER01332, encoded by CAALFM_CR02800CA.
- 2 B00001 + CDP-ribitol <-> CMP + poly(ribitol phosphate) in the cytosol. CDPribitol:poly(ribitol phosphate) ribitolphosphotransferase, no gene assigned.
- 2 B00001 + 3 UDP-L-arabinose <-> 3 UDP + alpha-L-arabinan in the cytosol. rxn06307, no gene assigned.
- H2O + Galactan <-> 2 B00001 + 2 D-galactose in the cytosol. Galactan galactohydrolase, no gene assigned.
- H2O + 1,4-beta-D-mannan <-> 2 B00001 + 1,4-beta-D-Mannooligosaccharide in the cytosol. 4-beta-D-mannan mannanohydrolase, no gene assigned.
- 2 B00001 + sucrose <-> D-fructose + Amylose in the cytosol. Sucrose:1,4-alpha-D-glucan 4-alpha-D-glucosyltransferase, no gene assigned.
- ATP + D-fructose -> ADP + D-fructose 6-phosphate in the cytosol. r0533YCM606R00760, encoded by HXK2 [CAALFM_CR04510WA].
- D-glucose 6-phosphate <-> D-fructose 6-phosphate in the cytosol. r0467YCM606R00771, encoded by PGI1 [CAALFM_CR06340CA].
- D-mannose 6-phosphate <-> D-fructose 6-phosphate in the cytosol. r0723YCM606R00772, encoded by PMI1 [CAALFM_C209640WA].
- ATP + D-fructose 6-phosphate -> ADP + D-fructose 1,6-bisphosphate in the cytosol. r0886YCM606R00756, encoded by PFK2 [CAALFM_C701800CA] and PFK1 [CAALFM_C504810WA].
- beta-D-Fructose <-> D-fructose in the cytosol. R6ANIGER, encoded by GAL10 [CAALFM_C102150WA].
- H2O + 1-kestotriose <-> sucrose + D-fructose in the cytosol. fructan 1-exohydrolase, no gene assigned.
- 2 raffinose <-> sucrose + lychnose in the cytosol. RXN11490MetaCyc, no gene assigned.
- sucrose + Protein N(pi)-phospho-L-histidine <-> Protein histidine + 6-O-Phosphonosucrose in the cytosol. Protein-N(pai)-phosphohistidine:sugar N(pai)-phosphotransferase, no gene assigned.
- Protein N(pi)-phospho-L-histidine + hydroquinone-O-beta-D-glucopyranoside <-> Protein histidine + arbutin-6-phosphate in the cytosol. protein-N(pi)-phosphohistidine:arbutin 6-phosphotransferase, encoded by GLK1 [CAALFM_CR07150WA] or GLK4 [CAALFM_CR07490CA] or CAALFM_CR06450WA.
- salicin + Protein N(pi)-phospho-L-histidine <-> Protein histidine + salicin-6-phosphate in the cytosol. protein-N(pi)-phosphohistidine:salicin 6-phosphotransferase, encoded by GLK1 [CAALFM_CR07150WA] or GLK4 [CAALFM_CR07490CA] or CAALFM_CR06450WA.
- H2O + salicin-6-phosphate -> beta-D-glucose 6-phosphate + salicyl alcohol in the cytosol. Salicin 6-phosphate glucohydrolase, no gene assigned.
- alpha-D-glucose 6-phosphate <-> beta-D-glucose 6-phosphate in the cytosol. R11ANIGERR02739, encoded by CAALFM_C501230CA or PGI1 [CAALFM_CR06340CA].
- NADPH + beta-D-glucose 6-phosphate -> NADP(+) + D-Sorbitol 6-phosphate in the cytosol. ALDOSE6PHOSPHATEREDUCTASENADPHRXNMetaCyc, no gene assigned.
- beta-D-glucose 6-phosphate <-> beta-D-fructofuranose 6-phosphate in the cytosol. R10ANIGERR03321, encoded by PGI1 [CAALFM_CR06340CA].
- L-glutamine + beta-D-fructofuranose 6-phosphate -> L-glutamate + D-glucosamine 6-phosphate in the cytosol. R292ANIGER, encoded by GFA1 [CAALFM_C302280CA].
- H2O + D-glucosamine 6-phosphate -> NH3 + beta-D-fructofuranose 6-phosphate in the cytosol. r421AORYZAE, encoded by NAG1 [CAALFM_C604590CA].
- D-mannose 6-phosphate <-> beta-D-fructofuranose 6-phosphate in the cytosol. R196ANIGERR01819, encoded by PMI1 [CAALFM_C209640WA].
- phosphate + beta-D-fructofuranose 6-phosphate -> H2O + beta-D-Fructose 1,6-bisphosphate in the cytosol. R13ANIGERR04780, encoded by FBP1 [CAALFM_C307830WA].
- ATP + beta-D-fructofuranose 6-phosphate -> ADP + beta-D-Fructose 1,6-bisphosphate in the cytosol. R12ANIGERR04779, encoded by PFK2 [CAALFM_C701800CA] and PFK1 [CAALFM_C504810WA].
- NADH + beta-D-fructofuranose 6-phosphate -> NAD(+) + D-Sorbitol 6-phosphate in the cytosol. r30iLC915R07133, no gene assigned.
- NAD(+) + CoA + (S)-Methylmalonate semialdehyde -> NADH + CO2 + propionyl-CoA in the cytosol. r151iLC915R00935, encoded by ALD6 [CAALFM_C405130CA].
- H2O + oxaloacetate + propionyl-CoA -> CoA + 2-Methylcitrate in the cytosol. r0028YCM606R00931, no gene assigned.
- 2-Methylcitrate <-> (2S,3R)-3-hydroxybutane-1,2,3-tricarboxylate in the cytosol. r0117YCM606, no gene assigned.
- (2S,3R)-3-hydroxybutane-1,2,3-tricarboxylate -> pyruvate + succinate in the cytosol. r0734YCM606R00409, no gene assigned.
- CoA + 3,24-dioxocholest-4-en-26-oyl-CoA <-> propionyl-CoA + 3-oxochol-4-en-24-oyl-CoA in the cytosol. 3,24-dioxocholest-4-en-27-oyl-CoA:coenzyme A propanoyl-transferase, no gene assigned.
- H2O + NAD(+) + 2-aminomuconic 6-semialdehyde -> NADH + 2-aminomuconate in the cytosol. r680ANIDULANSR03889, no gene assigned.
- H2O + 3 ATP + 6 NAD(+) + 2 CoA + FAD + myristate -> NADH + 4 diphosphate + AMP + 2 acetyl-CoA + 6 FADH2 in the cytosol. r932ANIDULANS, encoded by IFE1 [CAALFM_C104750WA] or IFE2 [CAALFM_CR05340CA] or FOX2 [CAALFM_C300810CA] or CAALFM_C401510WA or PXP2 [CAALFM_C301930WA] or POX1-3 [CAALFM_C301960CA] or POX1 [CAALFM_C603560WA] or POT1-2 [CAALFM_C200780WA] or FOX3 [CAALFM_C301460CA] or POT1 [CAALFM_CR00150CA].
- H2O + NAD(+) + octanal <-> NADH + octanoate in the cytosol. R222RXNMetaCyc, encoded by CAALFM_C100410CA or ALD5 [CAALFM_C202970CA] or CAALFM_C702010CA.
- NAD(+) + Dihydrolipoylprotein -> NADH + Lipoylprotein in the cytosol. r0508YCM606R03815, encoded by LPD1 [CAALFM_CR07400CA].
- NAD(+) + CoA + 2-Oxoadipate -> NADH + CO2 + glutaryl-CoA in the cytosol. r174iLC915R01933, encoded by LPD1 [CAALFM_CR07400CA] or KGD1 [CAALFM_C300880WA] or KGD2 [CAALFM_CR07420WA].
- NAD(+) + Acyl-[acp] -> NADH + trans-2,3-Dehydroacyl-[acyl-carrier protein] in the cytosol. acyl-[acyl-carrier-protein]:NAD+ oxidoreductase, encoded by FAS1 [CAALFM_C500190CA].
- H2O + NAD(+) + 3-methoxy-4-hydroxyphenylglycolaldehyde -> NADH + vanillyl mandelate in the cytosol. 3-Methoxy-4-hydroxyphenylglycolaldehyde:NAD+ oxidoreductase, encoded by CAALFM_CR04870CA.
- NAD(+) + (S)-dihydroorotate -> NADH + orotate in the cytosol. r2127YCM606R01869, no gene assigned.
- diphosphate + Orotidine 5'-phosphate <-> 5-phospho-alpha-D-ribose 1-diphosphate + orotate in the cytosol. r0820YCM606R01870, encoded by URA5 [CAALFM_CR01650WA].
- 5-phospho-alpha-D-ribose 1-diphosphate + 5-Amino-4-imidazolecarboxyamide -> diphosphate + 5-amino-1-(5-phospho-D-ribosyl)imidazole-4-carboxamide in the cytosol. 1-(5'-Phosphoribosyl)-5-amino-4-imidazolecarboxamide:pyrophosphate phosphoribosyltransferase, encoded by APT1 [CAALFM_C201430WA].
- ATP + 5-phospho-alpha-D-ribose 1-diphosphate -> diphosphate + 1-(5-phospho-D-ribosyl)-ATP in the cytosol. r0225YCM606R01071, encoded by HIS1 [CAALFM_C505320CA].